MIR27A (microRNA 27a)
Signalling relations curated in SPIKE. Organism: Homo sapiens.

Downstream: MIR27A inhibits (-) FADD. Luciferase activity assay [Chhabra 2009, PMID 19513126]
Downstream: MIR27A inhibits (-) PHB1 [Liu 2009, PMID 18789835]
Downstream: MIR27A inhibits (-) FOXO1. Western blot [Myatt 2010, PMID 20028871]
Downstream: MIR27A inhibits (-) GCA. Luciferase activity assay [Schoolmeesters 2009, PMID 19440384]
Downstream: MIR27A inhibits (-) RUNX1. Luciferase activity assay [Ben-Ami 2009, PMID 19114653]
Downstream: MIR27A inhibits (-) PEX7. RT-PCR [Schoolmeesters 2009, PMID 19440384]
Downstream: MIR27A inhibits (-) APC by mrna stability [Wang 2010, PMID 20708603]
Downstream: MIR27A inhibits (-) ZBTB10 [Mertens-Talcott 2007, PMID 18006846]